RIPK3: innate immunity interactions
Curated in InnateDB. Organism: Homo sapiens.

- RIPK3 physically associates with MLKL (physical association). coimmunoprecipitation, fibroblast, connective tissue, PMID 23612963